Text mining of the figure suggests these Homo sapiens genes: TLR4, MYD88, STAT1, STAT3, BACE1, SIRT1, GSDMD, FYN, NLRP3

Caption: The mechanisms of resveratrol inhibit neuroinflammation and oxidative stress. (1) RSV suppressed the production of BACE1 and γ-secretase by reducing inflammatory factors, thereby diminishing Aβ generation. (2) RSV attenuates glutamate-induced MEK/ERK activation and reduces MCP-1 expression. (3) RSV inhibits TNF-α and IL-6 production via suppression of the TLR4/NF-κB and STAT1/3 pathways. (4) RSV mediates deacetylation of RelA/p65 through SIRT1 activation, thereby blunting downstream inflammatory signaling. (5) RSV inhibits pyroptosis through AMPK/miR-155/NLRP3 pathways. (6) RSV promotes the expression of antioxidant proteins by activating the PI3K/AKT/GSK-3β/Nrf2 pathway. RSV, resveratrol; LPS, lipopolysaccharide; STAT1/3, signal transducer and activator of transcription1/3; TLR4, toll-like receptor 4; MYD88, myeloid differentiation primary response 88; TRIF, TIR-domain-containing adapter-inducing interferon-β; TAK, TGF-β-activated kinase 1; NEMO, NF-κB essential modulator; IKKα/β, inhibitor of nuclear factor kappa B kinase subunit α/β; IκB, inhibitor of kappa B; p50, nuclear factor kappa B subunit p50; p65, nuclear factor kappa B subunit p65; SIRT1, sirtuin 1, MEK, MAPK/ERK kinase; ERK, extracellular signal-regulated kinase; MCP-1, monocyte chemoattractant protein-1; PI3K, phosphoinositide 3-kinase; AKT, protein kinase B; GSK-3β, glycogen synthase kinase-3β; Fyn, proto-oncogene tyrosine-protein kinase Fyn; Nrf2, nuclear factor erythroid 2-related factor 2;β-TrCP, β-transducin repeat-containing protein; NLRP3, NLR family pyrin domain containing 3; AMPK, AMP-activated protein kinase; JUK, c-Jun N-terminal kinase; BACE1, β-Secretase 1; Caspase-1, cysteine-dependent aspartate-specific protease 1; ASC, apoptosis-associated speck-like protein containing a CARD; GSDMD, Gasdermin D
Paper: The Multi-Dimensional Action Map of Resveratrol Against Alzheimer’s Disease: Mechanism Integration and Treatment Strategy Optimization. Yichen Liu, et al. Nutrients. 2025 Nov;17(21). PMC12608997, F2
Pathway figure: Mechanisms of resveratrol inhibit neuroinflammation and oxidative stress
